A model for the suppression of chromothripsis by p53
Pathways to chromothripsis. Robert Ivkov, et al. Cell Cycle. 2015;14(18):2886-2890. PMC4825555, F2

A model for the suppression of chromothripsis by p53. The oncogenic signals that arise upon activation of the canonical Hh pathway are generated by the mammalian ortholog of Smoothened (SMO). Active SMO triggers the upregulation of the transcription factor GLI1, which is itself a transcriptional target of the Hh pathway. The robust activation of GLI1 then disrupts the Chk1-Claspin interaction and thereby triggers chromosome breakage, possibly at common fragile sites. In cells that retain functional p53, the DNA strand breaks (DSB) generated by GLI1 trigger expression of PTCH53, which antagonizes SMO. Thus, p53 acts to dampen a cycle that could otherwise rapidly lead to extensive numbers of DNA strand breaks. Chromothripsis could arise in a stochastic manner if this feedback loop were to be interrupted by mutational loss of p53.
